Reactions with no subsystem in Candida albicans (part 6 of 17)
Subsystem of MirhakkakSchaeuble2021 - a Candida albicans genome-scale metabolic model reconstruction (BioModels MODEL2110210002), a genome-scale metabolic model of Candida albicans. It holds 3082 reactions and 770 genes.

- H2O + Glycerone phosphate -> phosphate + glycerone in the cytosol. r704iLC915R01010, encoded by CAALFM_C108780WA or PHO8 [CAALFM_C110430WA] or LTP1 [CAALFM_C108260CA] or PHO113 [CAALFM_CR02180WA] or PHO112 [CAALFM_CR02400WA].
- NADPH + glycerone -> NADP(+) + glycerol in the cytosol. ry1906YCM606, encoded by CAALFM_C307330WA or GCY1 [CAALFM_C307340WA].
- NADP(+) + isocitrate -> NADPH + CO2 + 2-oxoglutarate in the cytosol. r0661YCM606R00267, encoded by IDP2 [CAALFM_CR02360WA] or IDP1 [CAALFM_C205890CA].
- 2-oxoglutarate + lipoamide -> CO2 + S(8)-succinyldihydrolipoamide in the cytosol. r0832YCM606, encoded by LPD1 [CAALFM_CR07400CA] or KGD1 [CAALFM_C300880WA] or KGD2 [CAALFM_CR07420WA].
- CoA + S(8)-succinyldihydrolipoamide -> succinyl-CoA + dihydrolipoamide in the cytosol. r0831YCM606, encoded by LPD1 [CAALFM_CR07400CA] or KGD1 [CAALFM_C300880WA] or KGD2 [CAALFM_CR07420WA].
- H2O + succinyl-CoA + (S)-2,3,4,5-tetrahydrodipicolinate <-> CoA + N-succinyl-2-amino-6-ketopimelate in the cytosol. Succinyl-CoA:2,3,4,5-tetrahydropyridine-2,6-dicarboxylate, no gene assigned.
- 2-oxoglutarate + N-succinyl-L,L-2,6-diaminopimelate <-> L-glutamate + N-succinyl-2-amino-6-ketopimelate in the cytosol. N-Succinyl-L-2,6-diaminoheptanedioate:2-ocoglytarate, no gene assigned.
- L-glutamate + 3-(imidazol-4-yl)-2-oxopropyl phosphate -> 2-oxoglutarate + L-histidinol phosphate in the cytosol. r0538YCM606R03243, encoded by HIS5 [CAALFM_C400650WA].
- oxygen + 2-oxoglutarate + (2S)-dihydrotricetin -> CO2 + succinate + dihydromyricetin in the cytosol. flavanone,2-oxoglutarate:oxygen oxidoreductase (3-hydroxylating), no gene assigned.
- NADPH + dihydromyricetin -> NADP(+) + leucodelphinidin in the cytosol. leucodelphinidin:NADP+ 4-oxidoreductase, no gene assigned.
- NADP(+) + 4alpha-methyl-5alpha-ergosta-8,24-dien-3beta-ol -> NADPH + 4alpha-methyl-5alpha-ergosta-8,14,24(28)-trien-3beta-ol in the cytosol. 4alpha-methyl-5alpha-ergosta-8,14,24(28)-dien-3beta-ol Delta14-sterol reductase, encoded by ERG24 [CAALFM_C209400CA].
- NADPH + oxygen + benzoic acid <-> H2O + NADP(+) + salicylate in the cytosol. benzoate,NADPH:oxygen oxidoreductase (2-hydroxylating), encoded by COQ6 [CAALFM_C103550CA] and CAALFM_C501290CA.
- NADPH + glycolaldehyde <-> NADP(+) + ethylene glycol in the cytosol. RXN14023MetaCyc, encoded by CAALFM_C602480WA.
- NADPH + oxygen + 9-Hydroxybenzo[a]pyrene <-> H2O + NADP(+) + 9-Hydroxybenzo[a]pyrene-4,5-epoxide in the cytosol. 9-hydroxybenzo[a]pyrene, NADPH:oxygen oxidoreductase (RH-hydroxylating or -epoxidizing), encoded by (COQ6 [CAALFM_C103550CA] and CAALFM_C501290CA) or (DIT2 [CAALFM_CR04630CA] and DIT1 [CAALFM_CR04640WA]).
- NADP(+) + 11beta,21-Dihydroxy-5beta-pregnane-3,20-dione <-> NADPH + 11beta,21-Dihydroxy-4-pregnene-3,20-dione in the cytosol. 11beta,21-dihydroxy-5beta-pregnane-3,20-dione:NADP+ 4,5-oxidoreductase, no gene assigned.
- NADPH + oxygen + (-)-dihydrocarvone <-> H2O + NADP(+) + (3S,6S)-6-isopropenyl-3-methyloxepan-2-one in the cytosol. NADPH:oxygen oxidoreductase, no gene assigned.
- 3 NADPH + sulfite <-> 3 H2O + 3 NADP(+) + H2S in the cytosol. R1003ANIGERR00858, encoded by ECM17 [CAALFM_C206170CA] and MET10 [CAALFM_C209140CA].
- NADP(+) + CoA + coumaraldehyde <-> NADPH + 4-coumaroyl-CoA in the cytosol. 4-Hydroxycinnamyl aldehyde:NADP+ oxidoreductase (CoA-hydroxycinnamoylating), no gene assigned.
- H2O + 4-coumaroyl-CoA <-> caffeoyl-CoA in the cytosol. p-coumaroyl-CoA:caffeoyl-CoA 3-hydroxylase, encoded by COQ6 [CAALFM_C103550CA] and CAALFM_C501290CA.
- 3 malonyl-CoA + 4-coumaroyl-CoA -> 4 CoA + 3 CO2 + 2',4,4',6'-tetrahydroxychalcone in the cytosol. r1867AORYZAER01613, no gene assigned.
- 2',4,4',6'-tetrahydroxychalcone -> naringenin in the cytosol. r1869AORYZAER02446, no gene assigned.
- 2 NADPH + 2 oxygen + naringenin -> 2 H2O + 2 NADP(+) + (2S)-dihydrotricetin in the cytosol. flavanone,NADPH:oxygen oxidoreductase, no gene assigned.
- NADP(+) + 11beta,17alpha,21-Trihydroxy-5beta-pregnane-3,20-dione <-> NADPH + cortisol in the cytosol. 11beta,17alpha,21-Trihydroxy-5beta-pregnane-3,20-dione:NADP+ delta4-oxidoreductase;; 3-Oxo-5beta-steroid:NADP+ delta4-oxidoreductase, no gene assigned.
- NADH + cortisol <-> NAD(+) + 11beta,17alpha,21-Trihydroxypregnenolone in the cytosol. Cortisol delta5-delat4-isomerase;; 11beta,17alpha,21-Trihydroxypregnenolone:NAD+ 3-oxidoreductase, no gene assigned.
- H2O + NAD(+) -> AMP + nicotinamide mononucleotide in the cytosol. r1716AORYZAE, encoded by CAALFM_C602410WA.
- NAD(+) + (S)-3-hydroxyhexacosanoyl-CoA -> NADH + 3-oxohexacosanoyl-CoA in the cytosol. ry132YCM606, no gene assigned.
- NADPH + 3-oxohexacosanoyl-CoA -> NADP(+) + (S)-3-hydroxyhexacosanoyl-CoA in the cytosol. ry29YCM606, encoded by CAALFM_CR06070WA.
- NADP(+) + (20S)-17,20-dihydroxypregn-4-en-3-one <-> NADPH + 17alpha-Hydroxy-4-pregnene-3,20-dione in the cytosol. 17alpha,20alpha-Dihydroxypregn-4-en-3-one:NADP+ 20-oxidoreductase, no gene assigned.
- pregn-5-ene-3,20-dione-17-ol <-> 17alpha-Hydroxy-4-pregnene-3,20-dione in the cytosol. RXN66351MetaCyc, no gene assigned.
- NAD(+) + 17alpha-Hydroxypregnenolone <-> NADH + 17alpha-Hydroxy-4-pregnene-3,20-dione in the cytosol. 17alpha-Hydroxypregnenolone:NAD+ 3-oxidoreductase, no gene assigned.
- 2 NADPH + 14-demethyllanosterol <-> 2 NADP(+) + 4,4-dimethyl-5alpha-cholesta-8-en-3-beta-ol in the cytosol. rxn11681, no gene assigned.
- 3 H2O + 3 NADP(+) + hydrogen selenide <-> 3 NADPH + Selenite in the cytosol. Hydrogen selenide:NADP+ oxidoreductase, encoded by TRR1 [CAALFM_C502710WA].
- 4 glutathione + Selenite <-> 3 H2O + glutathione disulfide + GSSeSG in the cytosol. Painter reaction, no gene assigned.
- NADH + glutathione disulfide -> NAD(+) + 2 glutathione in the cytosol. glutathione:NAD+ oxidoreductase, encoded by GLR1 [CAALFM_C501520CA].
- NADH + oxygen + 4-toluenesulfonate <-> NAD(+) + sulfite + 4-methylcatechol in the cytosol. toluene-4-sulfonate,NADH:oxygen oxidoreductase (3,4-hydroxylating, sulfite-forming), no gene assigned.
- H2O + NAD(+) + salicylaldehyde <-> NADH + salicylate in the cytosol. salicylaldehyde:NAD+ oxidoreductase, no gene assigned.
- H2O + methylsalicylate <-> Methanol + salicylate in the cytosol. RXNQT4366MetaCyc, no gene assigned.
- 4-Carboxy-2-hydroxy-6-methoxy-6-oxohexa-2,4-dienoate <-> Methanol + 2-pyrone-4,6-dicarboxylate in the cytosol. R09274, no gene assigned.
- H2O + Pimeloyl-[acp] methyl ester <-> Methanol + Pimeloyl-[acp] in the cytosol. BioH, no gene assigned.
- H2O + methyl indole-3-acetate <-> Methanol + indole-3-acetate in the cytosol. RXN10711MetaCyc, no gene assigned.
- H2O2 + Methanol -> 2 H2O + formaldehyde in the cytosol. Hydorogen-peroxide:hydrogen-peroxide oxidoreductase, encoded by CAT1 [CAALFM_C106810WA].
- alpha-[3-[(Hydroxymethyl)nitrosoamino]propyl]-3-pyridinemethanol <-> formaldehyde + alpha-[3-(Nitrosoamino)propyl]-3-pyridinemethanol in the cytosol. R09432, no gene assigned.
- H2O + oxygen + 4-methylaminobutanoate <-> H2O2 + formaldehyde + gamma-aminobutyrate in the cytosol. 4-methylaminobutanoate:oxygen oxidoreductase (formaldehyde-forming);; 4-methylaminobutanoate:oxygen oxidoreductase (demethylating), no gene assigned.
- alpha-[3-(Nitrosoamino)propyl]-3-pyridinemethanol <-> N2 + 1-(3-Pyridinyl)-1,4-butanediol in the cytosol. R09436, no gene assigned.
- 4-(Nitrosoamino)-1-(3-pyridinyl)-1-butanone <-> N2 + 4-Hydroxy-1-(3-pyridinyl)-1-butanone in the cytosol. R09435, no gene assigned.
- 2 H2O + 3-Indoleacetonitrile <-> indole-3-acetate + NH3 in the cytosol. R1016ANIGERR03093, no gene assigned.
- 1,3-Benzenedicarboxylic acid, 2-hydroxy- <-> CO2 + salicylate in the cytosol. rxn04734, encoded by ARO10 [CAALFM_CR06860CA].
- 2 H2O + 3 ATP + 7 NAD(+) + 3 CoA + 2 FAD + palmitate -> 2 NADH + 4 diphosphate + AMP + 3 acetyl-CoA + 7 FADH2 in the cytosol. r933ANIDULANS, encoded by IFE1 [CAALFM_C104750WA] or IFE2 [CAALFM_CR05340CA] or FOX2 [CAALFM_C300810CA] or CAALFM_C401510WA or PXP2 [CAALFM_C301930WA] or POX1-3 [CAALFM_C301960CA] or POX1 [CAALFM_C603560WA] or POT1-2 [CAALFM_C200780WA] or FOX3 [CAALFM_C301460CA] or POT1 [CAALFM_CR00150CA].
- acetyl-CoA + ethanol -> CoA + ethyl acetate in the cytosol. r0159YCM606, no gene assigned.
- acetyl-CoA + Acyl-carrier protein -> CoA + Acetyl-[acyl-carrier protein] in the cytosol. r0099YCM606R01624, encoded by (FAS1 [CAALFM_C500190CA] and FAS2 [CAALFM_C304830CA]) or CAALFM_CR04240CA.
- 2 NADPH + Malonyl-[acyl-carrier protein] + Acetyl-[acyl-carrier protein] -> H2O + 2 NADP(+) + CO2 + Acyl-carrier protein + Butyryl-[acp] in the cytosol. r1194AORYZAE, no gene assigned.
- NADP(+) + 5alpha-Pregnane-3alpha,20alpha-diol <-> NADPH + 3alpha-Hydroxy-5alpha-pregnan-20-one in the cytosol. 5alpha-pregnane-3alpha,20alpha-diol:NADP+ 20-oxidoreductase, no gene assigned.
- NADPH + 5-alpha-pregnane-3,20-dione <-> NADP(+) + 3alpha-Hydroxy-5alpha-pregnan-20-one in the cytosol. 3alpha-hydroxy-5alpha-pregnan-20-one:NADP+ 3-oxidoreductase(A-specific), no gene assigned.
- NADPH + geranylgeranyl diphosphate <-> NADP(+) + Dihydrogeranylgeranyl diphosphate in the cytosol. dihydrogeranylgeranyl-diphosphate:NADP+ oxidoreductase, encoded by DUS4 [CAALFM_C500290WA].
- 2 NADPH + 2 oxygen + L-isoleucine <-> 3 H2O + 2 NADP(+) + CO2 + (Z)-2-methylbutanal oxime in the cytosol. L-isoleucine,NADPH:oxygen oxidoreductase (N-hydroxylating), no gene assigned.
- NADPH + oxygen + 2-hexaprenyl-6-methoxyphenol <-> H2O + NADP(+) + 2-methoxy-6-all trans-hexaprenyl-2-methoxy-1,4-benzoquinol in the cytosol. RXN3O12MetaCyc, no gene assigned.
- H2O + NADP(+) + phenylacetaldehyde -> NADPH + phenylacetate in the cytosol. Aldehyde:NADP+ oxidoreductase, encoded by CAALFM_CR04870CA.
- NH3 + phenylacetate -> 2 H2O + phenylacetonitrile in the cytosol. phenylacetonitrile aminohydrolase, no gene assigned.
- NADPH + oxygen + 7,12-Dimethylbenz[a]anthracene <-> H2O + NADP(+) + 7,12-Dimethylbenz[a]anthracene 5,6-oxide in the cytosol. R09442, encoded by DIT2 [CAALFM_CR04630CA].
- NADP(+) + diphosphate + C30 Botryococcene <-> NADPH + presqualene diphosphate in the cytosol. C30 botryococcene:NADP+ oxidoreductase, no gene assigned.
- NADPH + presqualene diphosphate -> NADP(+) + diphosphate + squalene in the cytosol. presqualene-diphosphate diphosphate-lyase (reducing, squalene-forming), encoded by ERG9 [CAALFM_C208610WA].
- NADP(+) + 1-Alkyl-sn-glycero-3-phosphate <-> NADPH + O-alkylglycerone phosphate in the cytosol. rxn06663, encoded by AYR1 [CAALFM_C300900CA] or AYR2 [CAALFM_C603270CA].
- NADP(+) + 1,2-Propanediol <-> NADPH + (S)-lactaldehyde in the cytosol. Propane-1,2-diol:NAD+ 1-oxidoreductase, no gene assigned.
- H2O + NAD(+) + (S)-lactaldehyde -> NADH + (R)-lactate in the cytosol. r135AORYZAE, no gene assigned.
- NADPH + oxygen + 4-(N-Nitrosomethylamino)-1-(3-pyridyl)-1-butanone <-> H2O + NADP(+) + 4-[(Hydroxymethyl)nitrosoamino]-1-(3-pyridinyl)-1-butanone in the cytosol. R09421, encoded by (COQ6 [CAALFM_C103550CA] and CAALFM_C501290CA) or (DIT2 [CAALFM_CR04630CA] and DIT1 [CAALFM_CR04640WA]).
- NADP(+) + glutathione + L-cysteine <-> NADPH + S-glutathionyl-L-cysteine in the cytosol. L-cysteine,glutathione:NADP+ oxidoreductase (disulfide-forming);; NADPH:CoA-glutathione oxidoreductase, encoded by TRR1 [CAALFM_C502710WA].
- H2O + NADP(+) + 4-aminobutanal -> NADPH + gamma-aminobutyrate in the cytosol. 4-Aminobutyraldehyde:NAD+ oxidoreductase, encoded by CAALFM_C100410CA or ALD5 [CAALFM_C202970CA] or CAALFM_C702010CA.
- NADP(+) + 1,5-anhydro-D-glucitol <-> NADPH + 1,5-anhydro-D-fructose in the cytosol. 1,5-Anhydro-D-glucitol:NADP oxidoreductase, no gene assigned.
- NADP(+) + sinapyl-alcohol <-> NADPH + sinapaldehyde in the cytosol. Sinapyl alcohol:NADP+ oxidoreductase, no gene assigned.
- H2O + NAD(+) + sinapaldehyde -> NADH + sinapate in the cytosol. sinapoyl aldehyde:NAD oxidoreductase, no gene assigned.
- NADP(+) + D-threo-isocitrate -> NADPH + CO2 + 2-oxoglutarate in the cytosol. ISOCITDEHRXNMetaCyc, encoded by IDP2 [CAALFM_CR02360WA] or IDP1 [CAALFM_C205890CA].
- H2O + acetyl-CoA + 2-oxoglutarate -> CoA + homocitrate in the cytosol. r0543YCM606R00271, encoded by LYS21 [CAALFM_C104730CA] or LYS22 [CAALFM_C204460WA].
- homocitrate <-> H2O + but-1-ene-1,2,4-tricarboxylate in the cytosol. r0027YCM606R03444, encoded by ACO2 [CAALFM_CR05790CA].
- H2O + but-1-ene-1,2,4-tricarboxylate <-> Homoisocitrate in the cytosol. r0542YCM606R04371, encoded by LYS4 [CAALFM_C404410CA].
- 7 H2O + 13 NAD(+) + 2 Homoisocitrate -> 13 NADH + 7 CO2 + Oxaloglutarate in the cytosol. R411ANIGERR04862, encoded by LYS12 [CAALFM_CR01400WA].
- Oxaloglutarate <-> CO2 + 2-Oxoadipate in the cytosol. R412ANIGERR01936, encoded by LYS12 [CAALFM_CR01400WA].
- 11 CoA + 10 2-Oxoadipate -> 7 H2O + 5 CO2 + 11 glutaryl-CoA in the cytosol. r958AORYZAE, encoded by KGD1 [CAALFM_C300880WA].
- glutaryl-CoA + Electron-transferring flavoprotein <-> (E)-Glutaconyl-CoA + Reduced electron-transferring flavoprotein in the cytosol. GLUTARYLCOADEHYDROGRXNMetaCyc, no gene assigned.
- (E)-Glutaconyl-CoA -> CO2 + Crotonoyl-CoA in the cytosol. GLUTACONYLCOADECARBOXYLASERXNMetaCyc, no gene assigned.
- H2O + Crotonoyl-CoA <-> (S)-3-Hydroxybutanoyl-CoA in the cytosol. r904iLC915R03026, no gene assigned.
- (S)-3-Hydroxybutanoyl-CoA <-> (3R)-3-Hydroxybutanoyl-CoA in the cytosol. (S)-3-Hydroxybutanoyl-CoA 3-epimerase, no gene assigned.
- NAD(+) + (3R)-3-Hydroxybutanoyl-CoA -> NADH + acetoacetyl-CoA in the cytosol. ry133YCM606, no gene assigned.
- NADH + acetoacetyl-CoA -> NAD(+) + (S)-3-Hydroxybutanoyl-CoA in the cytosol. r59iLC915R01975, no gene assigned.
- NAD(+) + (r)-3-hydroxytetracosanoyl-coa -> NADH + 3-keto-C24-CoA in the cytosol. ry138YCM606, no gene assigned.
- NADPH + 3-keto-C24-CoA -> NADP(+) + 3-hydroxy-C24-CoA in the cytosol. ry28YCM606, encoded by CAALFM_CR06070WA.
- NADP(+) + (S)-Benzoin <-> NADPH + 1,2-Diphenylethane-1,2-dione in the cytosol. (S)-benzoin:NADP+ oxidoreductase, no gene assigned.
- H2O + NADP(+) + 3,4-dihydroxyphenylglycolaldehyde -> NADPH + 3,4-dihydroxymandelate in the cytosol. 3,4-Dihydroxymandelaldehyde:NADP+ oxidoreductase, encoded by CAALFM_CR04870CA.
- NADP(+) + tryptophol <-> NADPH + indol-3-ylacetaldehyde in the cytosol. indole-3-ethanol:NADP+ oxidoreductase, no gene assigned.
- H2O + NAD(+) + indol-3-ylacetaldehyde -> NADH + indole-3-acetate in the cytosol. r0176YCM606R02678, encoded by CAALFM_C100410CA or ALD5 [CAALFM_C202970CA] or CAALFM_C702010CA.
- NADPH + oxygen + naphthalene <-> H2O + NADP(+) + (1S,2R)-Naphthalene 1,2-oxide in the cytosol. Naphthalene, NADPH:oxygen oxidoreductase (RH-hydroxylating or -epoxidizing), encoded by (COQ6 [CAALFM_C103550CA] and CAALFM_C501290CA) or (DIT2 [CAALFM_CR04630CA] and DIT1 [CAALFM_CR04640WA]).
- NADPH + coumaraldehyde <-> NADP(+) + 4-coumaryl alcohol in the cytosol. 4-coumaryl alcohol:NADP+ oxidoreductase, no gene assigned.
- NADPH + oxygen + Benzo[a]pyrene-7,8-dihydrodiol <-> H2O + NADP(+) + 7,8-Dihydro-7,8-dihydroxybenzo[a]pyrene 9,10-oxide in the cytosol. benzo[a]pyrene-7,8-diol, NADPH:oxygen oxidoreductase (RH-hydroxylating or -epoxidizing), encoded by (COQ6 [CAALFM_C103550CA] and CAALFM_C501290CA) or (DIT2 [CAALFM_CR04630CA] and DIT1 [CAALFM_CR04640WA]).
- NADPH + Enoylpimeloyl-[acp] methyl ester <-> NADP(+) + Pimeloyl-[acp] methyl ester in the cytosol. pimelyl-[acyl-carrier protein]-methyl-ester:NADP+ oxidoreductase, no gene assigned.
- NADPH + oxygen + (+)-isodihydrocarvone <-> H2O + NADP(+) + (3S,6R)-6-isopropenyl-3-methyloxepan-2-one in the cytosol. NADPH:oxygen oxidoreductase, no gene assigned.
- 3 NADPH + 3 oxygen + ent-kaur-16-en-19-oate <-> 4 H2O + 3 NADP(+) + gibberellin A12 in the cytosol. ent-kaur-16-en-19-oate,NADPH:oxygen oxidoreductase (hydroxylating), no gene assigned.
- NADPH + oxygen + apigenin <-> H2O + NADP(+) + luteolin in the cytosol. apigenin,NADPH:oxygen oxidoreductase (3'-hydroxylating), no gene assigned.
- NADPH + GDP-4-dehydro-6-L-deoxygalactose <-> NADP(+) + GDP-L-fucose in the cytosol. rxn04866, no gene assigned.
- NADP(+) + GDP-L-fucose <-> NADPH + GDP-4-dehydro-6-deoxy-alpha-D-mannose in the cytosol. GDP-L-fucose:NADP+ 4-oxidoreductase (3,5-epimerizing), no gene assigned.
- GDP-4-dehydro-6-deoxy-alpha-D-mannose <-> GDP-4-dehydro-6-L-deoxygalactose in the cytosol. rxn04865, no gene assigned.
- GDP-mannose <-> H2O + GDP-4-dehydro-6-deoxy-alpha-D-mannose in the cytosol. GDPmannose 4,6-hydro-lyase, no gene assigned.
- NADP(+) + cholesterol -> NADPH + cholesta-5,7-dien-3beta-ol in the cytosol. cholesterol:NADP+ delta7-oxidoreductase, no gene assigned.
- NADP(+) + beta-D-glucose 6-phosphate -> NADPH + 6-O-phosphono-D-glucono-1,5-lactone in the cytosol. beta-D-Glucose-6-phosphate:NADP+ 1-oxoreductase, encoded by ZWF1 [CAALFM_C108980CA].
- NADP(+) + alpha-D-glucose 6-phosphate -> NADPH + 6-O-phosphono-D-glucono-1,5-lactone in the cytosol. R24ANIGER, encoded by ZWF1 [CAALFM_C108980CA].
- NADPH + butanal <-> NADP(+) + n-butanol in the cytosol. rxn02528, encoded by IFE1 [CAALFM_C104750WA] or IFE2 [CAALFM_CR05340CA] or FOX2 [CAALFM_C300810CA] or CAALFM_C401510WA.
- NADPH + acetone <-> NADP(+) + isopropanol in the cytosol. Propan-2-ol:NADP+ oxidoreductase, no gene assigned.
- NADP(+) + prephenate -> NADPH + CO2 + 3-(4-hydroxyphenyl)pyruvate in the cytosol. r0939YCM606R01730, encoded by TYR1 [CAALFM_C401880WA].
- H2O + NADP(+) + 3-methoxy-4-hydroxyphenylglycolaldehyde -> NADPH + vanillyl mandelate in the cytosol. 3-Methoxy-4-hydroxyphenylglycolaldehyde:NADP+ oxidoreductase, encoded by CAALFM_CR04870CA.
- S-adenosyl-L-homocysteine + vanillyl mandelate -> S-adenosyl-L-methionine + 3,4-dihydroxymandelate in the cytosol. S-Adenosyl-L-methionine:catechol O-methyltransferase, encoded by CAALFM_C704280CA.
- S-adenosyl-L-methionine + 3-demethylubiquinol-8 -> S-adenosyl-L-homocysteine + ubiquinol-8 in the cytosol. DHHBMETHYLTRANSFERRXNMetaCyc, encoded by COQ3 [CAALFM_C601840CA].
- S-adenosyl-L-methionine + orcinol <-> S-adenosyl-L-homocysteine + 3-methoxy-5-hydroxytoluene in the cytosol. orcinol O-methyltransferase, encoded by CAALFM_C704280CA.
- S-adenosyl-L-methionine + O-demethylpuromycin <-> S-adenosyl-L-homocysteine + puromycin in the cytosol. S-Adenosyl-L-methionine:O-demethylpuromycin O-methyltransferase, no gene assigned.
- S-adenosyl-L-methionine + 3-(all-trans-decaprenyl)benzene-1,2-diol <-> S-adenosyl-L-homocysteine + 2-methoxy-6-(all-trans-decaprenyl)phenol in the cytosol. RXN9233MetaCyc, no gene assigned.
- S-adenosyl-L-methionine + 2-Phytyl-1,4-naphthoquinone <-> S-adenosyl-L-homocysteine + phylloquinone in the cytosol. rxn04674, no gene assigned.
- S-adenosyl-L-methionine + gamma-tocopherol <-> S-adenosyl-L-homocysteine + alpha-tocopherol in the cytosol. S-adenosyl-L-methionine:gamma-tocopherol 5-O-methyltransferase, no gene assigned.
- S-adenosyl-L-methionine + trans-aconitate <-> S-adenosyl-L-homocysteine + (E)-2-(methoxycarbonylmethyl)butenedioate in the cytosol. S-adenosyl-L-methionine:(E)-prop-1-ene-1,2,3-tricarboxylate 3'-O-methyltransferase, no gene assigned.
- S-adenosyl-L-homocysteine + 2-Methoxy-17beta-estradiol -> S-adenosyl-L-methionine + 2-Hydroxyestradiol in the cytosol. rxn03260, encoded by CAALFM_C704280CA.
- S-adenosyl-L-methionine + 3,4-Dihydroxy-5-polyprenylbenzoate -> S-adenosyl-L-homocysteine + 3-polyprenyl-4-hydroxy-5-methoxybenzoate in the cytosol. r0508iAL1006R08771, encoded by COQ3 [CAALFM_C601840CA].
- S-adenosyl-L-methionine + 2-methoxy-6-all trans-decaprenyl-2-methoxy-1,4-benzoquinol <-> S-adenosyl-L-homocysteine + 6-methoxy-3-methyl-2-all-trans-decaprenyl-1,4-benzoquinol in the cytosol. ubiquinone biosynthesis methyltransferase, encoded by COQ5 [CAALFM_C205470WA].
- S-adenosyl-L-methionine + demethylmenaquinol-12 <-> S-adenosyl-L-homocysteine + menaquinol-12 in the cytosol. RXN9363MetaCyc, no gene assigned.
- S-adenosyl-L-methionine + Protein histidine <-> S-adenosyl-L-homocysteine + Protein N(tau)-methyl-L-histidine in the cytosol. S-Adenosyl-L-methionine:protein-L-histidine N-tele-methyltransferase, no gene assigned.
- S-adenosyl-L-homocysteine + 24-methylenecycloartanol -> S-adenosyl-L-methionine + cycloartenol in the cytosol. sterol methyltransferase, encoded by ERG6 [CAALFM_C302150CA].
- S-adenosyl-L-methionine + phosphatidyl-N-methylethanolamine -> S-adenosyl-L-homocysteine + Phosphatidyl-N-dimethylethanolamine in the cytosol. ry358YCM606, encoded by OPI3 [CAALFM_C306570CA] or CHO2 [CAALFM_CR02540WA].
- S-adenosyl-L-methionine + 3-(all-trans-octaprenyl)benzene-1,2-diol <-> S-adenosyl-L-homocysteine + 6-methoxy-2-octaprenylphenol in the cytosol. r1767AORYZAER04988, no gene assigned.
- S-adenosyl-L-methionine + 3,4-dihydroxy-5-all-trans-nonaprenylbenzoate <-> S-adenosyl-L-homocysteine + 3-methoxy-4-hydroxy-5-all-trans-nonaprenylbenzoate in the cytosol. polyprenyldihydroxybenzoate methyltransferase, encoded by COQ3 [CAALFM_C601840CA].
- S-adenosyl-L-homocysteine + metanephrine -> S-adenosyl-L-methionine + (R)-adrenaline in the cytosol. S-Adenosyl-L-methionine:catechol O-methyltransferase, encoded by CAALFM_C704280CA.
- S-adenosyl-L-methionine + nicotinamide -> S-adenosyl-L-homocysteine + 1-methylnicotinamide in the cytosol. r0782YCM606R01269, no gene assigned.
- S-adenosyl-L-methionine + 2-methoxy-6-all trans-heptaprenyl-2-methoxy-1,4-benzoquinol <-> S-adenosyl-L-homocysteine + 6-methoxy-3-methyl-2-all-trans-heptaprenyl-1,4-benzoquinol in the cytosol. RXN9227MetaCyc, encoded by COQ5 [CAALFM_C205470WA].
- S-adenosyl-L-methionine + Protein N6,N6-dimethyl-L-lysine <-> S-adenosyl-L-homocysteine + Protein N6,N6,N6-trimethyl-L-lysine in the cytosol. r308iSS884R04867, encoded by SET2 [CAALFM_C210250CA] or DOT1 [CAALFM_C306300WA] or SET1 [CAALFM_C100960CA] or CTM1 [CAALFM_CR10360CA].
- S-adenosyl-L-methionine + hydrogen selenide <-> S-adenosyl-L-homocysteine + Methaneselenol in the cytosol. S-adenosyl-L-methionine:hydrogen-selenide Se-methyltransferase, encoded by ABP140 [CAALFM_C102190WA] or RRP8 [CAALFM_C208480WA] or RMT2 [CAALFM_C500680WA] or CAALFM_C205080CA or RMS1 [CAALFM_C503250WA] or CAALFM_C404500CA or DIM1 [CAALFM_C113730CA] or CAALFM_C205520WA or CAALFM_C500950CA or CAALFM_CR03760WA or SPB1 [CAALFM_C604160CA].
- S-adenosyl-L-methionine + 2-[3-Carboxy-3-(dimethylammonio)propyl]-L-histidine <-> S-adenosyl-L-homocysteine + Diphthine in the cytosol. S-Adenosyl-L-methionine:2-(3-carboxy-3-aminopropyl)-L-histidine methyltransferase, no gene assigned.
- S-adenosyl-L-methionine + 3-(all-trans-heptaprenyl)benzene-1,2-diol <-> S-adenosyl-L-homocysteine + 2-methoxy-6-(all-trans-heptaprenyl)phenol in the cytosol. RXN9225MetaCyc, no gene assigned.
- S-adenosyl-L-methionine + N-acetyl-O-demethylpuromycin <-> S-adenosyl-L-homocysteine + N-acetylpuromycin in the cytosol. N-acetyl-O-demethylpuromycin O-methyltransferase, no gene assigned.
- S-adenosyl-L-methionine + DNA adenine <-> S-adenosyl-L-homocysteine + DNA 6-methylaminopurine in the cytosol. rxn06285, no gene assigned.
- S-adenosyl-L-methionine + demethylmenaquinol-6 <-> S-adenosyl-L-homocysteine + menaquinol-6 in the cytosol. S-adenosyl-L-methione--menaquinol methyltransferase, no gene assigned.
- S-adenosyl-L-methionine + tRNA guanine <-> S-adenosyl-L-homocysteine + tRNA containing 2'-O-methylguanosine in the cytosol. S-Adenosyl-L-methionine:tRNA (guanosine-2'-O-)-methyltransferase, no gene assigned.
- S-adenosyl-L-methionine + Histone-arginine <-> S-adenosyl-L-homocysteine + Histone-N(omega)-methylarginine in the cytosol. S-Adenosyl-L-methionine:histone-arginine Nw-methyltransferase, no gene assigned.
- S-adenosyl-L-methionine + Caffeyl alcohol <-> S-adenosyl-L-homocysteine + coniferyl alcohol in the cytosol. S-adenosyl-L-methionine:3,4-dihydroxy-trans-cinnamate 3-O-methyltransferase, no gene assigned.
- S-adenosyl-L-homocysteine + Protein N6-methyl-L-lysine -> S-adenosyl-L-methionine + Protein lysine in the cytosol. r299iLC915R03875, encoded by SET2 [CAALFM_C210250CA] or DOT1 [CAALFM_C306300WA] or SET1 [CAALFM_C100960CA] or CTM1 [CAALFM_CR10360CA].
- S-adenosyl-L-methionine + N,N-dimethylglycine -> S-adenosyl-L-homocysteine + glycine betaine in the cytosol. S-adenosyl-L-methionine:N,N-dimethylglycine N-methyltransferase, no gene assigned.
- S-adenosyl-L-methionine + L-dopa <-> S-adenosyl-L-homocysteine + 3-O-methyldopa in the cytosol. L-dopa O-methyltransferase, encoded by CAALFM_C704280CA.
- S-adenosyl-L-methionine + sterigmatocystin <-> S-adenosyl-L-homocysteine + 8-O-methylsterigmatocystin in the cytosol. r1077ANIDULANSR03111, no gene assigned.
- S-adenosyl-L-homocysteine + N-methylputrescine -> S-adenosyl-L-methionine + putrescine in the cytosol. S-Adenosyl-L-methionine:putrescine N-methyltransferase, no gene assigned.
- S-adenosyl-L-methionine + zymosterol -> S-adenosyl-L-homocysteine + fecosterol in the cytosol. r0986YCM606R04427, encoded by ERG6 [CAALFM_C302150CA].
- S-adenosyl-L-homocysteine + ubiquinone-9 -> S-adenosyl-L-methionine + 3-demethylubiquinone-9 in the cytosol. S-adenosyl-L-methionine:2-nonaprenyl-3-methyl-5-hydroxy-6-methoxy-1,4-benzoquinone 3-O-methyltransferase, encoded by COQ3 [CAALFM_C601840CA].
- S-adenosyl-L-methionine + 8-amino-7-oxononanoate <-> 7,8-diaminononanoate + S-adenosyl-4-methylthio-2-oxobutanoate in the cytosol. r0146YCM606R03231, encoded by CAALFM_CR01920WA.
- ATP + CO2 + 7,8-diaminononanoate <-> ADP + phosphate + dethiobiotin in the cytosol. r0335YCM606R03182, no gene assigned.
- 3 dethiobiotin + Sulfur <-> 3 biotin in the cytosol. r0229YCM606, encoded by BIO2 [CAALFM_CR01930CA].
- ATP + biotin -> diphosphate + biotinyl-5'-AMP in the cytosol. r0230YCM606R01074, encoded by CAALFM_CR10620CA.
- biotinyl-5'-AMP + Apo-[carboxylase] -> AMP + Holo-[carboxylase] in the cytosol. r1797AORYZAER05145, encoded by CAALFM_CR10620CA.
- H2O + ATP + CO2 + Holo-[carboxylase] -> ADP + phosphate + carboxybiotin-carboxyl-carrier protein in the cytosol. R600ANIGERR04385, no gene assigned.
- 3 S-adenosyl-L-methionine + 3 dethiobiotin + Sulfur -> 3 L-methionine + 3 biotin + 3 5'-deoxyadenosine in the cytosol. r669iLC915R01078, encoded by BIO2 [CAALFM_CR01930CA].
- H2O + ATP + L-methionine -> phosphate + diphosphate + S-adenosyl-L-methionine in the cytosol. r0726YCM606R00177, encoded by SAM2 [CAALFM_C111450CA].
- 3 S-adenosyl-L-methionine + 3 Octanoyl-[acp] + 2 Sulfur -> 3 L-methionine + 3 5'-deoxyadenosine + 3 Lipoyl-[acp] in the cytosol. r672iLC915R07768, encoded by LAB5 [CAALFM_C402290WA].
- L-methionine + keto-phenylpyruvate <-> L-phenylalanine + 4-methylthio-2-oxobutanoate in the cytosol. RXN7708MetaCyc, no gene assigned.
- 2 H2O2 + L-phenylalanine -> 3 H2O + CO2 + 2-phenylacetamide in the cytosol. r929AORYZAE, no gene assigned.
- H2O + 2-phenylacetamide -> NH3 + phenylacetate in the cytosol. r687ANIDULANSR02540, encoded by CAALFM_C602660CA or CAALFM_C701670WA or CAALFM_C702920WA.
- L-phenylalanine -> CO2 + 2-phenylethylamine in the cytosol. L-phenylalanine carboxy-lyase (phenylethylamine-forming), no gene assigned.
- H2O + oxygen + 2-phenylethylamine -> H2O2 + phenylacetaldehyde + NH3 in the cytosol. Phenethylamine:oxygen oxidoreductase (deaminating), encoded by AMO1 [CAALFM_C203120WA] or AMO2 [CAALFM_C206700WA].
- H2O + NAD(+) + phenylacetaldehyde -> NADH + phenylacetate in the cytosol. r0185YCM606R02536, encoded by CAALFM_CR04870CA.
- NADH + phenylacetaldehyde -> NAD(+) + 2-phenylethanol in the cytosol. r0169YCM606R02611, no gene assigned.
- NADH + oxygen + (-)-limonene <-> H2O + NAD(+) + (4S)-Limonene-1,2-epoxide in the cytosol. (S)-limonene,NADH:oxygen oxidoreductase, no gene assigned.
- H2O + NAD(+) + acetaldehyde -> NADH + acetate in the cytosol. r0174YCM606R00710, encoded by CAALFM_C100410CA or ALD5 [CAALFM_C202970CA] or CAALFM_C702010CA or CAALFM_CR04870CA.
- NADH + acetate + benzoic acid <-> 2 H2O + NAD(+) + trans-cinnamate in the cytosol. rxn01039, no gene assigned.
- NAD(+) + 2 Glutathione amide <-> NADH + Glutathione amide disulfide in the cytosol. glutathione amide:NAD+ oxidoreductase, no gene assigned.
- NAD(+) + cholest-5-ene-3beta,7alpha,25-triol <-> NADH + 7alpha,25-Dihydroxy-4-cholesten-3-one in the cytosol. cholest-5-ene-3beta,7alpha,25-triol:NAD+ 3-oxidoreductase, no gene assigned.
- NAD(+) + Dodecanoyl-[acyl-carrier protein] -> NADH + trans-Dodec-2-enoyl-[acp] in the cytosol. dodecanoyl-[acp]:NAD+ trans-2-oxidoreductase, encoded by FAS1 [CAALFM_C500190CA] or CAALFM_CR04240CA.
- NAD(+) + 3beta-hydroxy-4beta-methyl-5alpha-cholest-7-ene-4alpha-carboxylate -> NADH + CO2 + 4alpha-methyl-5alpha-cholest-7-en-3-one in the cytosol. 3beta-hydroxy-4beta-methyl-5alpha-cholest-7-ene-4alpha-carboxylate:NAD+ 3-oxidoreductase (decarboxylating), encoded by ERG26 [CAALFM_C406270CA].
- NAD(+) + D-threo-isocitrate -> NADH + CO2 + 2-oxoglutarate in the cytosol. ISOCITRATEDEHYDROGENASENADRXNMetaCyc, encoded by IDH1 [CAALFM_C109630WA] and IDH2 [CAALFM_C203080WA].
- oxygen + (S)-2-hydroxyglutarate <-> 2-oxoglutarate + H2O2 in the cytosol. L-2-hydroxyglutarate oxidase, no gene assigned.
- oxygen + 2-oxoglutarate + (2S)-pinocembrin -> CO2 + succinate + (2R,3R)-pinobanksin in the cytosol. flavanone,2-oxoglutarate:oxygen oxidoreductase (3-hydroxylating), no gene assigned.
- H2O + 2-oxoglutaramate <-> 2-oxoglutarate + NH3 in the cytosol. 2-oxoglutaramate amidohydrolase, encoded by NIT3 [CAALFM_C110700CA].
- 2-oxoglutarate + L-cysteate <-> L-glutamate + 3-Sulfopyruvate in the cytosol. L-Cysteate:2-oxoglutarate aminotransferase, encoded by AAT22 [CAALFM_C401200CA] or AAT21 [CAALFM_CR07620WA].